A drug

## Properties
Formula: C26H24F3N7O3S. HCl
Exact mass: 607.1380
Mol weight: 608.04

## Efficacy
Antineoplastic, Glutaminase inhibitor

## Pathways of the targets
Central carbon metabolism in cancer (hsa05230)

Name of this drug: Telaglenastat hydrochloride (USAN)
KEGG drug D11739
